MNXR202576: reaction in the MetaNetX namespace

Reaction: NADH (MNXM10) + 2-hydroxycyclohexan-1-one (MNXM1523) + H(+) (MNXM1) + NH4(+) (MNXM729302) = 2-aminocyclohexanol (MNXM1379585) + NAD(+) (MNXM8) + H2O (WATER)
Mass and charge balanced.
Compounds:
- NADH (MNXM10; chebi:57945), C21H27N7O14P2, charge -2, SMILES NC(=O)C1=CN([C@@H]2O[C@H](COP(=O)([O-])OP(=O)([O-])OC[C@H]3O[C@@H](N4C=NC5=C4N=CN=C5N)[C@H](O)[C@@H]3O)[C@@H](O)[C@H]2O)C=CC1
- 2-hydroxycyclohexan-1-one (MNXM1523; chebi:17878), C6H10O2, charge 0, SMILES O=C1CCCCC1O
- H(+) (MNXM1; mnx:PROTON), H, charge 1, SMILES [H+]
- NH4(+) (MNXM729302; chebi:28938), H4N, charge 1, SMILES [H][N+]([H])([H])[H]
- 2-aminocyclohexanol (MNXM1379585; chebi:195500), C6H14NO, charge 1, SMILES [NH3+]C1CCCCC1O
- NAD(+) (MNXM8; chebi:57540), C21H26N7O14P2, charge -1, SMILES NC(=O)C1=CC=C[N+]([C@@H]2O[C@H](COP(=O)([O-])OP(=O)([O-])OC[C@H]3O[C@@H](N4C=NC5=C4N=CN=C5N)[C@H](O)[C@@H]3O)[C@@H](O)[C@H]2O)=C1
- H2O (WATER; mnx:WATER), H2O, charge 0, SMILES [H]O[H]

The same reaction in each source database:
- Rhea 77019: 2-aminocyclohexanol + NAD(+) + H2O = 2-hydroxycyclohexan-1-one + NH4(+) + NADH + H(+)
